# RIMS2
Type: protein
Organism: Homo sapiens
Identifier: Q9UQ26
Protein name: Regulating synaptic membrane exocytosis protein 2

Curated causal relations that act on it:
- RIMBP2 (RIMS-binding protein 2) down-regulates the activity of RIMS2 by binding.
  Evidence (PMID 11988172; Rattus norvegicus, PC-12 cell): SH3 domains of RBPs interact with RIMs. The enhancement of depolarization-induced secretion in PC12 cells by fusion proteins that suppress the associations of RBPs with RIMs and α1 suggests that RBPs may repress RIMs, either directly or through associated proteins.
- RIMBP3 (RIMS-binding protein 3A) down-regulates the activity of RIMS2 by binding.
  Evidence (PMID 11988172; Rattus norvegicus, PC-12 cell): SH3 domains of RBPs interact with RIMs. The enhancement of depolarization-induced secretion in PC12 cells by fusion proteins that suppress the associations of RBPs with RIMs and α1 suggests that RBPs may repress RIMs, either directly or through associated proteins.
- RIMBP3B (RIMS-binding protein 3B) down-regulates the activity of RIMS2 by binding.
  Evidence (PMID 11988172; Rattus norvegicus, PC-12 cell): SH3 domains of RBPs interact with RIMs. The enhancement of depolarization-induced secretion in PC12 cells by fusion proteins that suppress the associations of RBPs with RIMs and α1 suggests that RBPs may repress RIMs, either directly or through associated proteins.
- RIMBP3C (RIMS-binding protein 3C) down-regulates the activity of RIMS2 by binding.
  Evidence (PMID 11988172; Rattus norvegicus, PC-12 cell): SH3 domains of RBPs interact with RIMs. The enhancement of depolarization-induced secretion in PC12 cells by fusion proteins that suppress the associations of RBPs with RIMs and α1 suggests that RBPs may repress RIMs, either directly or through associated proteins.
- TSPOAP1 (Peripheral-type benzodiazepine receptor-associated protein 1) down-regulates the activity of RIMS2 by binding.
  Evidence (PMID 11988172; Rattus norvegicus, PC-12 cell): SH3 domains of RBPs interact with RIMs. The enhancement of depolarization-induced secretion in PC12 cells by fusion proteins that suppress the associations of RBPs with RIMs and α1 suggests that RBPs may repress RIMs, either directly or through associated proteins.